A compound

Properties
  Formula: C6H6O3
  Exact mass: 126.0317
  Mol weight: 126.11

Reactions
  this compound + H2O <=> Triacetate (R03702, EC 3.1.1.38)
  Acetyl-CoA + 2 Malonyl-CoA <=> this compound + 3 CoA + 2 CO2 (R06510)

The compound described above: Triacetate lactone
KEGG compound C02752
Also called: 4-Hydroxy-6-methyl-2-pyrone

Cross-references
  CAS: 675-10-5
  PubChem: 5709
  ChEBI: 16458
  KNApSAcK: C00037933
  PDB-CCD: KJ6[PDBj]
  J-GLOBAL: J86H
